# protein decreased size exclusion limit 1
KEGG ortholog K24770
Symbol: DSE1, ALT2, EMB2757

Functional classification:
* KEGG Orthology (KO) > Brite Hierarchies > Protein families: genetic information processing > DNA repair and recombination proteins
* DNA repair and recombination proteins > Eukaryotic type > Check point factors > Other check point factors

Genes in model organisms:
* Arabidopsis thaliana (thale cress): EMB2757
* Oryza sativa japonica (Japanese rice): 4340007

References:
* Yamagishi K et al. TANMEI/EMB2757 encodes a WD repeat protein required for embryo development in Arabidopsis. Plant Physiol 139:163-73 (2005) doi:10.1104/pp.105.060467
